# Ribose-5-phosphate isomerase A (gene RPIA, UniProt Q1JM73, HMDBP14176); also called Phosphoriboisomerase A, PRI

Organism: Streptococcus pyogenes MGAS9429
EC: 5.3.1.6
Specific function: Catalyzes the reversible conversion of ribose-5-phosphate to ribulose 5-phosphate.
Domains: Rib_5-P_isom_A (PF06026)

## Pathways
Biosynthesis of amino acids (map01230); Biosynthesis of secondary metabolites (map01110); Carbon metabolism (map01200); Microbial metabolism in diverse environments (map01120); Pentose phosphate pathway (map00030)

## Associated metabolites
ribose-5-phosphate

## Gene Ontology
Biological process: pentose-phosphate shunt, non-oxidative branch
Molecular function: ribose-5-phosphate isomerase activity

## References
PMID 16636287